Prazosin
KEGG drug group DG00253

## Class
Cardiovascular agent
DG01466  Adrenergic receptor antagonist
DG01465  alpha-Adrenergic receptor antagonist
DG01457  alpha1-Adrenergic receptor antagonist
DG01739  Peripherally-acting antiadrenergic
DG03231  Antihypertensive
Transporter inhibitor
DG02881  SLC22A3 inhibitor

## Members
D08411  Prazosin (INN)
D00609  Prazosin hydrochloride (JP18/USP)  <JP/US>

## Comment
ATC code: C02CA01
